Reaction: 2-keto-4-pentenoate + H(+) + salicylate = 2-Hydroxy-6-oxo-6-(2-hydroxyphenyl)-hexa-2,4-dienoate + H2O
Mass and charge balanced.
Compounds:
- 2-keto-4-pentenoate (MNXM1364413; seedM:cpd27712), C5H5O3, charge -1, SMILES C=CCC(=O)C(=O)[O-]
- H(+) (MNXM1; mnx:PROTON), H, charge 1, SMILES [H+]
- salicylate (MNXM730078; chebi:30762), C7H5O3, charge -1, SMILES O=C([O-])C1=C(O)C=CC=C1
- 2-Hydroxy-6-oxo-6-(2-hydroxyphenyl)-hexa-2,4-dienoate (MNXM1372034; seedM:cpd04865), C12H9O5, charge -1, SMILES O=C([O-])C(=O)C=CCC(=O)C1=CC=CC=C1O
- H2O (WATER; mnx:WATER), H2O, charge 0, SMILES [H]O[H]

The same reaction in each source database:
- ModelSEED: H2O + 2-Hydroxy-6-oxo-6-(2-hydroxyphenyl)-hexa-2,4-dienoate = H+ + SALC + 2-keto-4-pentenoate

Names: R608-RXN.c; 2,6-dioxo-6-phenylhexa-3-enoate hydrolase
EC numbers: 3.7.1.8 (2,6-dioxo-6-phenylhexa-3-enoate hydrolase)
Source identifiers: ModelSEED rxn20768
MetaNetX MNXR175717
